SEED subsystem: L-fucose utilization and AldA biosynthesis

Original Description (by Rodionov)

The well studied L-fucose utilization pathway in Escherichia coli include L-fucose uptake by FucP permease, isomerization by FucI isomerase, phosphorylation by the FGGY family kinase FucK and breakdown by FucA aldolase to produce glycerone-P and L-lactaldehyde. In E.coli lactaldehyde is converted to L-1,2-propanediol by lactaldehyde reductase FucO.
We predicted novel route of lactaldehyde utilization by a dehydrogenase gene (FucZ functional role), which could be shared by L-rhamnose pathway (RhaZ functional role). FucZ and RhaZ are the same functional roles that could be involved in conversion of lactaldehyde to L-lactate to finish the rhamnose pathway. The species that lack FucO and these novel roles (like Haemophilius) are most likely use intrinsic aldehyde dehydrogenases (aldA or aldB) for this final step of rhamnose catabolism.

Literature:
A genetic locus necessary for rhamnose uptake and catabolism in Rhizobium leguminosarum bv. trifolii. Richardson JS Journal of bacteriology 2004 Dec, PMID 15576793
Metabolism of L-fucose and L-rhamnose in Escherichia coli: aerobic-anaerobic regulation of L-lactaldehyde dissimilation. Baldomà L Journal of bacteriology 1988 Jan, PMID 3275622